Transcriptional heat map for proposed 3HP/4HB cycle and central metabolism in M
Conversion of 4-Hydroxybutyrate to Acetyl Coenzyme A and Its Anapleurosis in the Metallosphaera sedula 3-Hydroxypropionate/4-Hydroxybutyrate Carbon Fixation Pathway. Aaron B. Hawkins, et al. Appl Environ Microbiol. 2014 Apr;80(8):2536-2545. PMC3993168, F3

Transcriptional heat map for proposed 3HP/4HB cycle and central metabolism in M. sedula. Metabolic diagram shows 3HP/4HB pathway (top center), incomplete tricarboxylic acid (center), gluconeogenesis (bottom center), and isoprenoid-based lipid biosynthesis pathways (top left), with normalized transcription levels for relevant genes. The heat map legend (bottom left) shows color values for transcription levels, with high transcription levels shown in red and low transcription in green. The corresponding numbers represent least squares mean values of normalized log2-transformed transcription levels relative to the overall average transcription level of 0 (depicted as black). For all heat maps, the autotrophic carbon-limited condition appears on the left and the heterotrophic condition on the right. Acetyl-CoA (Ac-CoA) is shown in red boxes to highlight where it is produced or required; amino acid biosynthesis groups are shown in black boxes. The metabolic network shown here is adapted from Estelmann et al. (). Enzymes: 1, acetyl-CoA/propionyl-CoA carboxylase; 2, malonyl-CoA reductase (NADPH); 3, malonic semialdehyde reductase (NADPH); 4, 3HP-CoA synthetase (AMP forming); 5,3-hydroxypropionyl-CoA dehydratase; 6, acryloyl-CoA reductase (NADPH); 7, acetyl-CoA/propionyl-CoA carboxylase; 8, methylmalonyl-CoA epimerase; 9, methylmalonyl-CoA mutase; 10, succinyl-CoA reductase (NADPH); 11, succinic semialdehyde reductase (NADPH); 12, 4HB-CoA ligase (AMP forming); 13, 4-hydroxybutyryl-CoA dehydratase; 14 and 15, crotonyl-CoA hydratase/(S)-3-hydroxybutyryl-CoA dehydrogenase (NAD+); 16, acetoacetyl-CoA β-ketothiolase; 17, succinyl-CoA synthetase (ADP forming); 18, succinic semialdehyde dehydrogenase; 19, succinate dehydrogenase; 20, fumarate hydratase; 21, malate dehydrogenase; 22, (si)-citrate synthase; 23, aconitase; 24, isocitrate dehydrogenase; 25, malic enzyme; 26, pyruvate:water dikinase (ATP); 27, PEP carboxylase; 28, PEP carboxykinase (GTP); 29, enolase; 30, phosphoglycerate mutase; 31, phosphoglycerate kinase; 32, glyceraldehyde-3-phosphate dehydrogenase; 33, triosephosphate isomerase; 34, fructose 1,6-bisphosphate aldolase/phosphatase; 35, malate synthase; 36, acetyl-CoA acetyl-transferase; 37, HMG-CoA synthase; 38, HMG-CoA reductase. Abbreviations: 3HP, 3-hydroxypropionate; Suc-CoA, succinyl-CoA; Suc.semi., succinic semialdehyde; 4HB, 4-hydroxybutyrate; AcAc-CoA, Acetoacetyl-CoA; HMG-CoA, 3-hydroxy-3-methyl-glutaryl-CoA; PEP, phosphoenolpyruvate; F6P, fructose-6-phosphate.
